RHEA:67212: (4E,8E)-10-(4-hydroxy-6-methoxy-7-methyl-3-oxo-1,3-dihydro-2-benzofuran-5-yl)-4,8-dimethyldeca-4,8-dienoyl-CoA + O2 = (2E,4E,8E)-10-(4-hydroxy-6-methoxy-7-methyl-3-oxo-1,3-dihydro-2-benzofuran-5-yl)-4,8-dimethyldeca-2,4,8-trienoyl-CoA + H2O2

Left side:
- (4E,8E)-10-(4-hydroxy-6-methoxy-7-methyl-3-oxo-1,3-dihydro-2-benzofuran-5-yl)-4,8-dimethyldeca-4,8-dienoyl-CoA [(4E,8E)-10-(4-hydroxy-6-methoxy-7-methyl-3-oxo-1,3-dihydro-2-benzofuran-5-yl)-4,8-dimethyldeca-4,8-dienoyl-CoA(4−)]: CHEBI:167446; formula C43H58N7O21P3S, charge -4; SMILES COc1c(C)c2c(c(O)c1C/C=C(\C)CC/C=C(\C)CCC(=O)SCCNC(=O)CCNC(=O)[C@H](O)C(C)(C)COP(=O)([O-])OP(=O)([O-])OC[C@H]1O[C@@H](n3cnc4c(N)ncnc43)[C@H](O)[C@@H]1OP(=O)([O-])[O-])C(=O)OC2
- O2 [dioxygen]: CHEBI:15379; formula O2, charge 0; SMILES O=O
Right side:
- (2E,4E,8E)-10-(4-hydroxy-6-methoxy-7-methyl-3-oxo-1,3-dihydro-2-benzofuran-5-yl)-4,8-dimethyldeca-2,4,8-trienoyl-CoA [4-[4,8-dimethyl-(2E,4E,8E)-decatrienoyl-CoA]-5-O-methyl-3-hydroxy-6-methyl-phthalide(4−)]: CHEBI:167862; formula C43H56N7O21P3S, charge -4; SMILES COc1c(C)c2c(c(O)c1C/C=C(\C)CC/C=C(C)/C=C/C(=O)SCCNC(=O)CCNC(=O)[C@H](O)C(C)(C)COP(=O)([O-])OP(=O)([O-])OC[C@H]1O[C@@H](n3cnc4c(N)ncnc43)[C@H](O)[C@@H]1OP(=O)([O-])[O-])C(=O)OC2
- H2O2 [hydrogen peroxide]: CHEBI:16240; formula H2O2, charge 0; SMILES OO
Reaction SMILES (left to right): COC1=C(C/C=C(\C)CC/C=C(\C)CCC(=O)SCCNC(=O)CCNC(=O)[C@H](O)C(C)(C)COP(=O)([O-])OP(=O)([O-])OC[C@H]2O[C@@H](N3C=NC4=C3N=CN=C4N)[C@H](O)[C@@H]2OP(=O)([O-])[O-])C(O)=C2C(=O)OCC2=C1C.O=O>>COC1=C(C/C=C(\C)CC/C=C(C)/C=C/C(=O)SCCNC(=O)CCNC(=O)[C@H](O)C(C)(C)COP(=O)([O-])OP(=O)([O-])OC[C@H]2O[C@@H](N3C=NC4=C3N=CN=C4N)[C@H](O)[C@@H]2OP(=O)([O-])[O-])C(O)=C2C(=O)OCC2=C1C.[H]OO[H]
Status: approved, chemically balanced.
Gene Ontology function: GO:0003997 acyl-CoA oxidase activity
Specific form of: a 2,3-saturated acyl-CoA + O2 = a (2E)-enoyl-CoA + H2O2 (RHEA:38959)

Literature: PMID:31209052
